Zymosan
Samia ricini, Comparative Toxicogenomics Database, MeSH D015054

Zymosan results in increased expression of mRNA:
- TH (PMID 18178496)
